Pathway figure: Pleiotropic roles of cGAS–STING signaling in the tumor microenvironment
Paper: The pleiotropic roles of cGAS–STING signaling in the tumor microenvironment. Jun Li, et al. J Mol Cell Biol. 2022 Apr;14(4):mjac019. PMC9354322, F3
Candidate Homo sapiens genes, from OCR of the figure and alias matching: POLI, IFNE, IRF3, MST1

Caption: The antitumor and protumor effects of cGAS–STING activation. (A and B) STING activation can repress tumor progression directly through cell cycle arrest or cell death (A) by facilitating immune clearance (B). (C) Conversely, STING activation can promote tumor metastasis by inducing EMT genes in tumor cells or tumor necrosis factor alpha (TNFα) in astrocytes and can help build an immunosuppressive TME for tumor cell survival. (D) The cGAS–STING pathway can engage other signaling pathways in the TME modulation. This figure was created with BioRender.com.
